RASGEF1A
Type: protein
Organism: Homo sapiens
Identifier: Q8N9B8
Protein name: Ras-GEF domain-containing family member 1A

Targets:
RASGEF1A up-regulates HRAS by binding. PMID 19201597
RASGEF1A up-regulates NRAS by binding. PMID 19201597
RASGEF1A up-regulates KRAS as a guanine nucleotide exchange factor. PMID 19201597